Protein: Pcyt1a (phosphate cytidylyltransferase 1A, choline)
Species: Rattus norvegicus
Database: PhosphoSitePlus regulatory sites
Protein type: EC 2.7.7.15; Lipid Metabolism - glycerophospholipid; Transferase
UniProt: P19836

Modified sites with a known effect (1):
- S315 phosphorylation: GRMLQAIsPKQSPSS | function: enzymatic activity, inhibited | PMID 15788406
